# Nifedipine Action Pathway (SMP0000379, PW000394)

Organism: Homo sapiens
Category: Metabolite Pathway / Drug Action

## Description
Nifedipine (also known as Adalat or Procardia) is a dihydropyridine calcium channel blocker that may be used for treatment of hypertension and exertion-related angina in the absence of vasospasm. Nifedipine binds the major channel in muscle cells: L-type calcium channels. Binding of Nifedipine on L-type calcium channels can change channels' confirmation to its inactive form, so that the channel couldn't faciltate the influx of calcium ions, which leads to decreased arterial smooth muscle contractility and subsequent vasoconstriction. Activated mysoin light chain kinase (MLCK) is required for muscle contraction since it can catalyze the phosphorylation of the regulatory light chain subunit of myosin. Without calcium ions in muscle cell, calmodulin couldn't form the calcium-bound calmodulin, which is required for binding and activating MLCK. Lack of initial influx of calcium can also reduce the level of contractile activity of muscle cells and results in vasodilation, which ultimately lead to overall decresing in blood pressure.

## Reactions
1. Transport: 3 Sodium [Extracellular Space] + Calcium [Cytosol] => Calcium [Extracellular Space] + 3 Sodium [Cytosol]; transporter: Sodium/calcium exchanger 1 (SLC8A1)
2. Transport: Potassium [Cytosol] => Potassium [Extracellular Space]; transporter: Potassium channel subfamily K member 1 (KCNK1), ATP-sensitive inward rectifier potassium channel (IKATP) (KCNJ8, ABCC8, KCNJ11, ABCC9), Voltage-gated rapid delayed rectifying potassium channel (IKr) (KCNE2, KCNH2, ALG10B), Inward rectifier potassium channel (IK1) (KCNJ2, KCNJ4), Voltage-gated slow delayed rectifying potassium channel (IK5) (KCNQ1, KCNE1), Voltage-gated ultra rapid delayed rectifying potassium channel (DLG1, KCNA5), Voltage-gated rapidly activating transient outward delayed rectifying potassium channel (IKto) (KCNIP2, KCND3), Acetylcholine-activated potassium channel (IKACh) (KCNJ5, KCNJ3)
3. Transport: Sodium [Extracellular Space] + Potassium [Cytosol] => Sodium [Cytosol] + Potassium [Extracellular Space]; transporter: Potassium/sodium hyperpolarization-activated cyclic nucleotide-gated channel 4 (HCN4)
4. Transport: 3 Sodium [Cytosol] + 2 Potassium [Extracellular Space] => 3 Sodium [Extracellular Space] + 2 Potassium [Cytosol]; transporter: Sodium/potassium ATPase (ATP1B2, ATP1A1, ATP1B1, FXYD2, ATP1A4, ATP1A2, ATP1B3, ATP1A3)
5. Transport: Sodium [Extracellular Space] => Sodium [Cytosol]; transporter: Voltage-gated sodium channel (INa) (SCN5A, SNTB1, SNTB2, SNTA1)
6. Transport: Calcium [Extracellular Space] => Calcium [Cytosol]; transporter: Voltage-gated T-type calcium channel (ICaT) (CACNA1G, CACNA1H), Voltage-depenent L-type calcium channel (CACNA2D2, CACNB1, CACNA1C)
7. Transport: Calcium [Cytosol] => Calcium [sarcoplasmic reticulum]; transporter: Ryanodine receptor 2 (RYR2)
8. Adenosine triphosphate [Cardiomyocyte, Cytosol] + Water [Cardiomyocyte, Cytosol] + Calcium [Cardiomyocyte, Cytosol] => Adenosine diphosphate [Cardiomyocyte, Cytosol] + Phosphate [Cardiomyocyte, Cytosol] + Calcium [Cardiomyocyte, sarcoplasmic reticulum]; enzyme: Sarcoplasmic/endoplasmic reticulum calcium ATPase 2 (ATP2A2) in sarcoplasmic reticulum; EC 3.6.3.8
9. Troponin + Calcium => Calcium_Troponin; in Cytoplasm

## Regulation
Inhibition (-): Drug inhibition of Voltage-dependent L-type calcium channel subunit alpha-1C; Nifedipine [Cell Membrane]; Voltage-depenent L-type calcium channel (CACNA2D2, CACNA1C, CACNB1) [Cell Membrane]
Activation (+): cAMP-dependent protein kinase catalytic subunit alpha (PRKACA) [Cytosol]; cAMP-dependent protein kinase type I-alpha regulatory subunit (PRKAR1A) [Cytosol]; G-protein signalling cascade; Beta-1 adrenergic receptor (ADRB1) [Cell Membrane]
Activation (+): cAMP-dependent protein kinase catalytic subunit alpha (PRKACA) [Cytosol]; cAMP-dependent protein kinase catalytic subunit alpha activates Voltage-depenent L-type calcium channel; Voltage-depenent L-type calcium channel (CACNA2D2, CACNA1C, CACNB1) [Cell Membrane]
Activation (+): cAMP-dependent protein kinase catalytic subunit alpha (PRKACA) [Cytosol]; cAMP-dependent protein kinase catalytic subunit alpha activates Ryanodine receptor 2; Ryanodine receptor 2 (RYR2) [sarcoplasmic reticulum]
Activation (+): Calcium [Cytosol]; Calcium activates Ryanodine receptor 2; Ryanodine receptor 2 (RYR2) [sarcoplasmic reticulum]
Activation (+): G-protein signalling cascade; Muscarinic acetylcholine receptor M2 (CHRM2) [Cell Membrane]; Acetylcholine-activated potassium channel (IKACh) (KCNJ5, KCNJ3)
Inhibition (-): Cardiac phospholamban inhibits Sarcoplasmic/endoplasmic reticulum calcium ATPase 2; Sarcoplasmic/endoplasmic reticulum calcium ATPase 2 (ATP2A2); Cardiac phospholamban (PLN) [sarcoplasmic reticulum]
[Calcium:Troponin] activates (+) Tropomyosin (TPM1, TPM2)

## Linked pathways
Muscle Contraction via Tropomyosin; Drug inhibition of Voltage-dependent L-type calcium channel subunit alpha-1C; G-protein signalling cascade; Cardiac phospholamban inhibits Sarcoplasmic/endoplasmic reticulum calcium ATPase 2; cAMP-dependent protein kinase catalytic subunit alpha activates Voltage-depenent L-type calcium channel; cAMP-dependent protein kinase catalytic subunit alpha activates Ryanodine receptor 2; Calcium activates Ryanodine receptor 2

## Proteins
Sodium/potassium-transporting ATPase subunit alpha-3 (ATP1A3, P13637); Ryanodine receptor 2 (RYR2, Q92736); ATP-binding cassette sub-family C member 8 (ABCC8, Q09428); Sodium channel protein type 5 subunit alpha (SCN5A, Q14524); ATPase, (Na+)/K+ transporting, beta 4 polypeptide (B7ZKV8); Sodium/potassium-transporting ATPase subunit gamma (FXYD2, P54710); Beta-1-syntrophin (SNTB1, Q13884); Troponin; ATP-binding cassette sub-family C member 9 (ABCC9, O60706); Sodium/potassium-transporting ATPase subunit beta-3 (ATP1B3, P54709); Potassium voltage-gated channel subfamily A member 5 (KCNA5, P22460); Disks large homolog 1 (DLG1, Q12959); Sarcoplasmic/endoplasmic reticulum calcium ATPase 2 (ATP2A2, P16615); Sodium/calcium exchanger 1 (SLC8A1, P32418); Inward rectifier potassium channel 2 (KCNJ2, P63252); Muscarinic acetylcholine receptor M2 (CHRM2, P08172); cAMP-dependent protein kinase catalytic subunit alpha (PRKACA, P17612); Sodium/potassium-transporting ATPase subunit beta-1 (ATP1B1, P05026); Sodium/potassium-transporting ATPase subunit beta-2 (ATP1B2, P14415); Voltage-dependent L-type calcium channel subunit alpha-1C (CACNA1C, Q13936); Potassium voltage-gated channel subfamily H member 2 (KCNH2, Q12809); Beta-2-syntrophin (SNTB2, Q13425); Alpha-1-syntrophin (SNTA1, Q13424); Potassium voltage-gated channel subfamily KQT member 1 (KCNQ1, P51787); Sodium/potassium-transporting ATPase subunit alpha-4 (ATP1A4, Q13733); Cardiac phospholamban (PLN, P26678); Potassium/sodium hyperpolarization-activated cyclic nucleotide-gated channel 4 (HCN4, Q9Y3Q4); Sodium/potassium-transporting ATPase subunit alpha-1 (ATP1A1, P05023); Voltage-dependent calcium channel subunit alpha-2/delta-2 (CACNA2D2, Q9NY47); Voltage-dependent T-type calcium channel subunit alpha-1G (CACNA1G, O43497); ATP-sensitive inward rectifier potassium channel 11 (KCNJ11, Q14654); Voltage-dependent T-type calcium channel subunit alpha-1H (CACNA1H, O95180); Voltage-dependent L-type calcium channel subunit beta-1 (CACNB1, Q02641); Beta-1 adrenergic receptor (ADRB1, P08588); cAMP-dependent protein kinase type I-alpha regulatory subunit (PRKAR1A, P10644); Potassium voltage-gated channel subfamily E member 1 (KCNE1, P15382); Kv channel-interacting protein 2 (KCNIP2, Q9NS61); Potassium voltage-gated channel subfamily E member 2 (KCNE2, Q9Y6J6); G protein-activated inward rectifier potassium channel 1 (KCNJ3, P48549); G protein-activated inward rectifier potassium channel 4 (KCNJ5, P48544); Inward rectifier potassium channel 4 (KCNJ4, P48050); Potassium voltage-gated channel subfamily D member 3 (KCND3, Q9UK17); Potassium channel subfamily K member 1 (KCNK1, O00180); Sodium/potassium-transporting ATPase subunit alpha-2 (ATP1A2, P50993); ATP-sensitive inward rectifier potassium channel 8 (KCNJ8, Q15842); Putative Dol-P-Glc:Glc(2)Man(9)GlcNAc(2)-PP-Dol alpha-1,2-glucosyltransferase (ALG10B, Q5I7T1); Tropomyosin beta chain (TPM2, P07951); Tropomyosin alpha-1 chain (TPM1, P09493)

## Metabolites
Adenosine diphosphate; Adenosine triphosphate; Calcium; Nifedipine; Phosphate; Potassium; Sodium; Water

## References
PMID 1316612, PMID 8392192, PMID 7959794, PMID 9880589, PMID 10766861, PMID 10762351, PMID 1385409, PMID 1309651, PMID 7916667, PMID 2430951, PMID 7536695, PMID 14702039, PMID 12953268, PMID 12539047, PMID 15174025